A compound

## Properties
* Formula: C6H7Cl5O
* Exact mass: 269.8940
* Mol weight: 272.38

## Reactions
* beta-1,2,3,4,5,6-Hexachlorocyclohexane + H2O <=> this compound + Hydrochloric acid (R07669, EC 3.8.1.5)
* this compound + H2O <=> beta-2,3,5,6-Tetrachloro-1,4-cyclohexanediol + Hydrochloric acid (R07670, EC 3.8.1.5)

## Pathways
* Chlorocyclohexane and chlorobenzene degradation (map00361)
* Microbial metabolism in diverse environments (map01120)

Name of this compound: beta-2,3,4,5,6-Pentachlorocyclohexanol
KEGG compound C16181

## Cross-references
* PubChem: 47205490
* ChEBI: 80364
* J-GLOBAL: J2.410.475C
